glyceryl-isoeugenol
Mus musculus, Comparative Toxicogenomics Database, MeSH C560287

Interactions in context:
- glyceryl-isoeugenol inhibits the reaction [Lipopolysaccharides results in increased secretion of IL1B protein] (PMID 21658309)
- glyceryl-isoeugenol inhibits the reaction [Lipopolysaccharides results in increased phosphorylation of NFKBIA protein] (PMID 21658309)
- glyceryl-isoeugenol inhibits the reaction [Lipopolysaccharides results in increased expression of NOS2 mRNA] (PMID 21658309)
- glyceryl-isoeugenol inhibits the reaction [Lipopolysaccharides results in increased expression of NOS2 protein] (PMID 21658309)
- glyceryl-isoeugenol inhibits the reaction [Lipopolysaccharides affects the localization of RELA protein] (PMID 21658309)
- glyceryl-isoeugenol inhibits the reaction [Lipopolysaccharides results in increased secretion of TNF protein] (PMID 21658309)
